Text mining of the figure suggests these Homo sapiens genes: MTOR, DUSP7, SMAD2
Text mining of the figure suggests these Mus musculus genes: Mtor, Dusp7, Smad2, Ie

Caption: Direct regulatory function of linc-ROR in various cancers. First, linc-ROR promotes the estrogen-independent growth and activation of the MAPK/ERK signaling pathway of tumor cells by regulating the DUSP7 ERK-specific phosphatase. Second, linc-ROR promotes the process of EMT through the Wnt/β-catenin and Hip/YAP signaling pathways. Additionally, linc-ROR strongly represses the sensitivity to cisplatin and significantly increases the proliferation, invasion, migration, and growth of tumor cells via the PI3K/AKT/m-TOR signaling pathway (associated proteins: p-PI3K, p-AKT, and p-mTOR). Simultaneously, linc-ROR significantly facilitates the progression of tumor through the TGF-β signaling pathway (associated proteins: p-PI3K, p-AKT, and p-mTOR).
Paper: Relevance Function of Linc-ROR in the Pathogenesis of Cancer. Wenjian Chen, et al. Front Cell Dev Biol. 2020;8:696. PMC7432147, F4
Pathway figure: Direct regulatory function of linc-ROR in various cancers
